# (Gal)3 (GlcNAc)5 (Man)3
KEGG glycan G04444

Properties
- Mass: 2006.8
- Composition: (Gal)3 (GlcNAc)5 (Man)3

Cross-references
- CCSD
- GlyTouCan: G79954CG
- JCGGDB: JCGG-STR010956
